Pathway figure: Erythropoietin in Optic Neuropathies: Current Future Strategies for Optic Nerve Protection and Repair
Paper: Erythropoietin in Optic Neuropathies: Current Future Strategies for Optic Nerve Protection and Repair. Yi-Fen Lai, et al. Int J Mol Sci. 2022 Jul;23(13):7143. PMC9267007, F1
Possible Homo sapiens genes, matched automatically to the figure's text: STAT3, EPOR, EPO, PDK1, BCR, CTNNB1, BAX
Possible Mus musculus genes, matched automatically to the figure's text: Stat3, Epor, Epo, ras, Jak2, Pdk1, Bcr, Ctnnb1, Bax, Bc1

Caption: Binding of EPO to EPOR induces JAK-2 phosphorylation, dimerization, and subsequently activate STAT5/3, Ras/Raf/MEK/ERK, PI3-K/Akt, and NF-κB pathways. JAK-2 phosphorylates STAT5 or STAT3, leading to the dimerization of STAT5 (STAT3). STAT5 (STAT3) and the last signaling molecule in the MAPK pathway translocate into the nucleus and upregulate the expression of antiapoptotic Bcl-2 and Bcl-xL. Activation of PI3-k/Akt pathway increases endothelial nitric oxide synthase (eNOS) protein expression and NO production, which could increase blood flow and attenuate regional injury. PI3-k/Akt pathway also phosphorylates transcription factor GATA-1 and Foxo3 A, which enhance the expression of antiapoptosis proteins. Activation of the IKK complex by Akt phosphorylates IκB, resulting in its ubiquitination, and degradation, and in the releases of bound NF-κB. Free NF-κB translocates into the nucleus and exerts its antiapoptosis activity through the expression of inhibitors of apoptotic proteins (IAPs). Furthermore, binding of EPO to EPOR/βcR activates Wnt signaling, which inhibits GSK-3β phosphorylation and allow β-catenin to stabilize and accumulate in the cytoplasm in a non-phosphorylated form. Free β-catenin translocates into the nucleus and trigger transcription of Wnt-target gene responsible for cell antiapoptosis and the development of nervous system. Activation of NMDA receptors allows the influx of Ca2+, which induces excitotoxicity via initiation of the μ-calpain/Bax/cytochrome c/caspase-9 pathway. The caspases result in DNA fragmentation and lead to cell apoptosis. Activation of PI3-K/Akt pathway could also inhibit caspase activity by preventing cytochrome c leakage from mitochondria, thus inhibiting DNA degradation.
